MNXR194647: reaction in the MetaNetX namespace

Reaction: 5,7-dihydroxy-4-methylphthalide (MNXM102029) + H2O (WATER) = 4,6-dihydroxy-2-(hydroxymethyl)-3-methylbenzoate (MNXM1128683) + H(+) (MNXM1)
Mass and charge balanced.
Compounds:
- 5,7-dihydroxy-4-methylphthalide (MNXM102029; chebi:68194), C9H8O4, charge 0, SMILES CC1=C(O)C=C(O)C2=C1COC2=O
- H2O (WATER; mnx:WATER), H2O, charge 0, SMILES [H]O[H]
- 4,6-dihydroxy-2-(hydroxymethyl)-3-methylbenzoate (MNXM1128683; chebi:167385), C9H9O5, charge -1, SMILES CC1=C(CO)C(C(=O)[O-])=C(O)C=C1O
- H(+) (MNXM1; mnx:PROTON), H, charge 1, SMILES [H+]

The same reaction in each source database:
- Rhea 66672: 4,6-dihydroxy-2-(hydroxymethyl)-3-methylbenzoate + H(+) = 5,7-dihydroxy-4-methylphthalide + H2O
